Pathway: L-kynurenine degradation
Organism: Xanthomonas citri pv. citri (strain 306)

Class: Amino-acid degradation

Sub-pathway: L-alanine and anthranilate from L-kynurenine
Step 1 of 1: Kynureninase, gene kynU (XAC1601), UniProt Q8PM33, EC 3.7.1.3
  L-kynurenine + H2O = anthranilate + L-alanine + H(+) [RHEA:16813]
  3-hydroxy-L-kynurenine + H2O = 3-hydroxyanthranilate + L-alanine + H(+) [RHEA:25143]
  Cofactors: pyridoxal 5'-phosphate
  Evidence for the pathway: by sequence model
